Pathway figure: Molecular genetic pathways in long-term epilepsy-associated tumors (LEATs) and pediatric type diffuse low-grade glioma (DLGG)
Paper: Clinical Pearls and Advances in Molecular Researches of Epilepsy-Associated Tumors. Ji Hoon Phi, et al. J Korean Neurosurg Soc. 2019 May;62(3):313-320. PMC6514318, F1
Possible Homo sapiens genes, matched automatically to the figure's text: FGFR1, IRS1, PTEN, PDK1, NF1, BRAF, DEPTOR, TSC2, TSC1, RHEB, SGK1, ELK1, SRF, ATG13, ULK1, ATG101, EIF4B, EIF4E

Caption: Molecular genetic pathways in long-term epilepsy-associated tumors (LEATs) and pediatric type diffuse low-grade glioma (DLGG). Two major signaling pathways, the RAS-RAF-MAPK (green) and PI3K-AKT-mTOR (blue) play major role in LEATs. Upstream in receptor signaling, FGFR1 mutations have been described in dysembryoplastic neuroepithelial tumors. Activation of RAS-RAF-MAPK pathway by BRAF V600E mutation is frequently detected in gangliogliomas. BRAF and MEK1/2 are pharmacological targets for therapy (pink). MAPK activation is regulated by substrates of the PI3K–AKT–mTOR signaling cascade (red links). c-MYB/MYBL1 (purple) is altered in angiocentric gliomas. Genetic alterations described in LEATs are designated by a lightning bolt. Reprint from Blümcke et al. [] with permission from Springer Nature.
